phosalone
Rattus norvegicus, Comparative Toxicogenomics Database, MeSH C003117

Phosalone results in increased expression of protein:
- Il1b, Mapk14, Rb1, Rela, Tnf, Tp53 (PMID 27965107)

Phosalone results in increased expression of mRNA:
- Rb1, Tp53 (PMID 27965107)

Phosalone results in decreased activity of protein:
- Si (PMID 92405)
- Tert (PMID 27965107)

Phosalone results in increased activity of protein:
- Gal (PMID 27965107)

Interactions in context:
- Ellagic Acid inhibits the reaction [phosalone results in increased activity of GAL protein] (PMID 27965107)
- Ellagic Acid inhibits the reaction [phosalone results in increased expression of IL1B protein] (PMID 27965107)
- Ellagic Acid inhibits the reaction [phosalone results in increased expression of IL6 protein] (PMID 27965107)
- Ellagic Acid inhibits the reaction [phosalone results in increased expression of MAPK14 protein] (PMID 27965107)
- Ellagic Acid inhibits the reaction [phosalone results in increased expression of RB1 mRNA] (PMID 27965107)
- Ellagic Acid inhibits the reaction [phosalone results in increased expression of RB1 protein] (PMID 27965107)
- Ellagic Acid inhibits the reaction [phosalone results in increased expression of RELA protein] (PMID 27965107)
- Ellagic Acid inhibits the reaction [phosalone results in decreased activity of TERT protein] (PMID 27965107)
- Ellagic Acid inhibits the reaction [phosalone results in increased expression of TNF protein] (PMID 27965107)
- Ellagic Acid inhibits the reaction [phosalone results in increased expression of TP53 mRNA] (PMID 27965107)
- Ellagic Acid inhibits the reaction [phosalone results in increased expression of TP53 protein] (PMID 27965107)

Effects on cell and tissue processes:
- Ellagic Acid inhibits the reaction [phosalone results in increased apoptotic process], in Embryo, Mammalian, Fibroblasts, Cells, Cultured (PMID 27965107)
- phosalone results in increased apoptotic process, in Embryo, Mammalian, Fibroblasts, Cells, Cultured (PMID 27965107)
- Ellagic Acid inhibits the reaction [phosalone results in increased cell death], in Embryo, Mammalian, Fibroblasts, Cells, Cultured (PMID 27965107)
- phosalone results in increased cell death, in Embryo, Mammalian, Fibroblasts, Cells, Cultured (PMID 27965107)
- Ellagic Acid inhibits the reaction [phosalone results in decreased cell population proliferation], in Embryo, Mammalian, Fibroblasts, Cells, Cultured (PMID 27965107)
- phosalone results in decreased cell population proliferation, in Embryo, Mammalian, Fibroblasts, Cells, Cultured (PMID 27965107)
- Ellagic Acid inhibits the reaction [phosalone results in increased lipid catabolic process], in Embryo, Mammalian, Fibroblasts, Cells, Cultured (PMID 27965107)
- phosalone results in increased lipid catabolic process, in Embryo, Mammalian, Fibroblasts, Cells, Cultured (PMID 27965107)
- Ellagic Acid inhibits the reaction [phosalone results in increased negative regulation of mitotic cell cycle], in Embryo, Mammalian, Fibroblasts, Cells, Cultured (PMID 27965107)
- phosalone results in increased negative regulation of mitotic cell cycle, in Embryo, Mammalian, Fibroblasts, Cells, Cultured (PMID 27965107)
- Ellagic Acid inhibits the reaction [phosalone results in increased reactive oxygen species biosynthetic process], in Embryo, Mammalian, Fibroblasts, Cells, Cultured (PMID 27965107)
- phosalone results in increased reactive oxygen species biosynthetic process, in Embryo, Mammalian, Fibroblasts, Cells, Cultured (PMID 27965107)
